Nitrate reduction (assimilation) in Zea mays (Maize)

Class: Nitrogen metabolism

Member: Ferredoxin--nitrite reductase, chloroplastic, gene NIR, UniProt P17847, EC 1.7.7.1
  6 oxidized [2Fe-2S]-[ferredoxin] + NH4(+) + 2 H2O = nitrite + 6 reduced [2Fe-2S]-[ferredoxin] + 8 H(+) [RHEA:18041]
  Cofactors: siroheme, [4Fe-4S] cluster
  Location: Plastid, chloroplast
